# yrvC to yrvD operon

Organism: Bacillus subtilis 168
Source: SubtiWiki

Genes in order:
1. yrvC (BSU_27640): unknown
2. yrvD (BSU_27630): unknown
